Protoheme biosynthesis in Lactiplantibacillus plantarum (strain ATCC BAA-793 / NCIMB 8826 / WCFS1) (Lactobacillus plantarum)

Class: Porphyrin-containing compound metabolism

Member: Coproporphyrin III ferrochelatase, gene cpfC (lp_1296), UniProt Q88XC3, EC 4.99.1.9
  coproporphyrin III + Fe(2+) => Fe-coproporphyrin III + 2 H(+) [RHEA:49572]
  Location: Cytoplasm
  Function: Involved in coproporphyrin-dependent heme b biosynthesis. Catalyzes the insertion of ferrous iron into coproporphyrin III to form Fe-coproporphyrin III.
  Evidence for the pathway: by sequence model
